Pathway figure: Interactions Between Pathogenic Burkholderia and the Complement System: A Review of Potential Immune Evasion Mechanisms
Paper: Interactions Between Pathogenic Burkholderia and the Complement System: A Review of Potential Immune Evasion Mechanisms. Irum Syed, et al. Front Cell Infect Microbiol. 2021;11:701362. PMC8515183, F2
Candidate Homo sapiens genes, from OCR of the figure and alias matching: C4A, C4B, C2, CP, C3, PLG, C5, C6, VTN

Caption: Model for complement system activation and regulation. The complement system is a vital component of the innate immune response and can become activated via one of three pathways – the classical pathway (CP), the lectin pathway (LP), or the alternative pathway (AP). The CP is activated when a circulating C1 complex recognizes and binds the Fc region of an antigen-antibody complex. This interaction activates proteases within the C1 complex to cleave C4 into C4a and C4b fragments, and C2 into C2a and C2b fragments. C4b can covalently bind to nearby surfaces, and C2b can bind to the surface-bound C4b to form C4b2b, a C3 convertase. The LP is activated when a circulating mannose-binding lectin (MBL) or ficolin complex recognizes and binds pathogen-specific sugar residues. This interaction activates proteases within the MBL complex to cleave C4 into C4a and C4b fragments, and C2 into C2a and C2b fragments, once again forming C4b2b, the C3 convertase common to both the CP and the LP activation pathways. The AP is unique in that it does not require the presence of specific microbial or “danger” signals to become activated. Instead, the AP maintains a low level of constitutive activation. Successful AP activation occurs when activating surfaces are unregulated, as healthy host cells are protected from complement-deposition by binding regulatory proteins. AP constitutive activation involves spontaneous hydrolysis of C3 into C3a and the C3b-like molecule C3(H2O) in a process called “tick-over”. Factor B binds to C3(H2O), and cleavage of the bound Factor B by Factor D produces C3(H2O)Bb, the soluble C3 convertase of the AP. All C3 convertases cleave C3 into C3a and C3b fragments, and C3b can covalently bind to nearby surfaces. Factor B can bind to surface-bound C3b molecules and be cleaved by Factor D to form C3bBb, the membrane-bound C3 convertase of the AP. This convertase can be bound by properdin to dramatically increase the half-life of this enzyme. Because Factor B can bind to C3b originating from any activation pathway, any C3b bound to a receptive surface will be amplified via this AP pathway. The composition of this C3 convertase allows for an efficient cycle of C3b generation and C3 convertase formation that can substantially amplify the complement response irrespective of which pathway initiated the response. The terminal complement cascade is common to all activation pathways and leads to the formation of the membrane attack complex (MAC). In large numbers, MACs can disrupt target cell membranes and cause cell death via osmotic lysis and/or loss of membrane integrity. Given the potent pro-inflammatory immune response produced by complement activation, this system must be tightly regulated to prevent unintentional damage to healthy host cells. Regulatory proteins that dampen complement activation and propagation are displayed in red, and regulators that enhance complement are shown in green.
